Organism: Shigella boydii serotype 4 (strain Sb227)

Member: Phosphomethylpyrimidine synthase, gene thiC (SBO_4015), UniProt Q31U03, EC 4.1.99.17
  5-amino-1-(5-phospho-beta-D-ribosyl)imidazole + S-adenosyl-L-methionine = 4-amino-2-methyl-5-(phosphooxymethyl)pyrimidine + CO + 5'-deoxyadenosine + formate + L-methionine + 3 H(+) [RHEA:24840]
  Cofactors: [4Fe-4S] cluster
  Evidence for the pathway: by sequence model
Member: Thiazole synthase, gene thiG (SBO_4011), UniProt Q31U06, EC 2.8.1.10
  [ThiS sulfur-carrier protein]-C-terminal-Gly-aminoethanethioate + 2-iminoacetate + 1-deoxy-D-xylulose 5-phosphate = [ThiS sulfur-carrier protein]-C-terminal Gly-Gly + 2-[(2R,5Z)-2-carboxy-4-methylthiazol-5(2H)-ylidene]ethyl phosphate + 2 H2O + H(+) [RHEA:26297]
  Location: Cytoplasm
  Function: Catalyzes the rearrangement of 1-deoxy-D-xylulose 5-phosphate (DXP) to produce the thiazole phosphate moiety of thiamine. Sulfur is provided by the thiocarboxylate moiety of the carrier protein ThiS. In vitro, sulfur can be provided by H(2)S.
  Evidence for the pathway: by sequence model
Member: tRNA sulfurtransferase, gene thiI (SBO_0317), UniProt Q325H8, EC 2.8.1.4
  [ThiI sulfur-carrier protein]-S-sulfanyl-L-cysteine + a uridine in tRNA + 2 reduced [2Fe-2S]-[ferredoxin] + ATP + H(+) = [ThiI sulfur-carrier protein]-L-cysteine + a 4-thiouridine in tRNA + 2 oxidized [2Fe-2S]-[ferredoxin] + AMP + diphosphate [RHEA:24176]
  [ThiS sulfur-carrier protein]-C-terminal Gly-Gly-AMP + S-sulfanyl-L-cysteinyl-[cysteine desulfurase] + AH2 = [ThiS sulfur-carrier protein]-C-terminal-Gly-aminoethanethioate + L-cysteinyl-[cysteine desulfurase] + A + AMP + 2 H(+) [RHEA:43340]
  Location: Cytoplasm
  Function: Catalyzes the ATP-dependent transfer of a sulfur to tRNA to produce 4-thiouridine in position 8 of tRNAs, which functions as a near-UV photosensor. Also catalyzes the transfer of sulfur to the sulfur carrier protein ThiS, forming ThiS-thiocarboxylate. This is a step in the synthesis of thiazole, in the thiamine biosynthesis pathway. The sulfur is donated as persulfide by IscS.
  Evidence for the pathway: by sequence model

Sub-pathway: 4-methyl-5-(2-phosphoethyl)-thiazole from 5-(2-hydroxyethyl)-4-methylthiazole
Step 1 of 1: Hydroxyethylthiazole kinase, gene thiM (SBO_0925), UniProt Q323B8, EC 2.7.1.50
  5-(2-hydroxyethyl)-4-methylthiazole + ATP = 4-methyl-5-(2-phosphooxyethyl)-thiazole + ADP + H(+) [RHEA:24212]
  Cofactors: Mg(2+)
  Evidence for the pathway: by sequence model

Sub-pathway: thiamine phosphate from 4-amino-2-methyl-5-diphosphomethylpyrimidine and 4-methyl-5-(2-phosphoethyl)-thiazole
Step 1 of 1: Thiamine-phosphate synthase, gene thiE (SBO_4014), UniProt Q31U04, EC 2.5.1.3
  2-[(2R,5Z)-2-carboxy-4-methylthiazol-5(2H)-ylidene]ethyl phosphate + 4-amino-2-methyl-5-(diphosphooxymethyl)pyrimidine + 2 H(+) = thiamine phosphate + CO2 + diphosphate [RHEA:47844]
  2-(2-carboxy-4-methylthiazol-5-yl)ethyl phosphate + 4-amino-2-methyl-5-(diphosphooxymethyl)pyrimidine + 2 H(+) = thiamine phosphate + CO2 + diphosphate [RHEA:47848]
  4-methyl-5-(2-phosphooxyethyl)-thiazole + 4-amino-2-methyl-5-(diphosphooxymethyl)pyrimidine + H(+) = thiamine phosphate + diphosphate [RHEA:22328]
  Cofactors: Mg(2+)
  Evidence for the pathway: by sequence model

Sub-pathway: thiamine phosphate from thiamine
Step 1 of 1: Thiamine kinase, gene thiK (SBO_1955), UniProt Q31ZG3, EC 2.7.1.89
  thiamine + ATP => thiamine phosphate + ADP + H(+) [RHEA:12012]
  Function: Catalyzes the ATP-dependent phosphorylation of thiamine to thiamine phosphate. Is involved in thiamine salvage.
  Evidence for the pathway: by sequence model

Pathway: thiamine diphosphate biosynthesis (cofactor biosynthesis) in Shigella boydii serotype 4 (strain Sb227).
